Dimetindene H1-Antihistamine Immune Response Action Pathway (SMP0175098, PW176785)

Organism: Homo sapiens
Category: Metabolite Pathway / Drug Action

Summary:
Dimetindene is a first-generation H1-antihistamine. H1-antihistamines interfere with the agonist action of histamine at the H1 receptor and are administered to attenuate inflammatory process in order to treat conditions such as allergic rhinitis, allergic conjunctivitis, and urticaria. H1-antihistamines act on H1 receptors in T-cells to inhibit the immune response, in blood vessels to constrict dilated blood vessels, and in smooth muscles of lungs and intestines to relax those muscles. H1-antihistamines interfere with the agonist action of histamine at the H1 receptor and are administered to attenuate inflammatory process in order to treat conditions such as allergic rhinitis, allergic conjunctivitis, and urticaria. Reducing the activity of the NF-κB immune response transcription factor through the phospholipase C and the phosphatidylinositol (PIP2) signalling pathways also decreases antigen presentation and the expression of pro-inflammatory cytokines, cell adhesion molecules, and chemotactic factors. Furthermore, lowering calcium ion concentration leads to increased mast cell stability which reduces further histamine release. First-generation antihistamines readily cross the blood-brain barrier and cause sedation and other adverse central nervous system (CNS) effects (e.g. nervousness and insomnia). Second-generation antihistamines are more selective for H1-receptors of the peripheral nervous system (PNS) and do not cross the blood-brain barrier. Consequently, these newer drugs elicit fewer adverse drug reactions.

Proteins:
Nuclear factor NF-kappa-B p105 subunit (NFKB1, P19838); Inositol 1,4,5-trisphosphate receptor type 1 (ITPR1, Q14643); Protein kinase C alpha type (PRKCA, P17252); Voltage-dependent P/Q-type calcium channel subunit alpha-1A (CACNA1A, O00555); Voltage-dependent L-type calcium channel subunit beta-1 (CACNB1, Q02641); Voltage-dependent calcium channel subunit alpha-2/delta-2 (CACNA2D2, Q9NY47); Histamine H1 receptor (HRH1, P35367); Phospholipase

Genes in the diagram:
PRKCB, GNAQ, PLCB1

Compounds and other labels in the diagram:
Antigen; Calcium; diacylglycerol; Histamine; Inhibition; Inositol 1,4,5-trisphosphate; Phosphatidylinositol 4,5-bisphosphate; Protein

References:
PMID 22035879, PMID 7913608, PMID 2174351, PMID 29126136, PMID 11118617, PMID 10760467, PMID 9628581, PMID 7945203, PMID 7852357, PMID 7500840, PMID 11176968, PMID 10049321, PMID 8898206, PMID 1385409, PMID 1309651, PMID 7916667, PMID 9880589, PMID 10766861